# DROSHA (drosha ribonuclease III)

Organism: Homo sapiens
Source: PhosphoSitePlus regulatory sites

Modified sites with a known effect (6):
- S221 phosphorylation: KAPSERRsPERLKHY | function: protein degradation; molecular association, regulation | protein binding: DGCR8 (disrupted) | PMID 25699712; 38200156
- S255 phosphorylation: DRRERGRsPDRRRQD | function: protein degradation; molecular association, regulation | protein binding: DGCR8 (disrupted) | PMID 25699712; 38200156
- T274 phosphorylation: SDYDRGRtPSRHRSY | function: protein degradation; molecular association, regulation | protein binding: DGCR8 (disrupted) | PMID 25699712; 38200156
- S300 phosphorylation: RHRDNRRsPSLERSY | function: protein degradation; molecular association, regulation; intracellular localization | protein binding: DGCR8 (disrupted) | PMID 20554852; 21674040; 25699712; 38200156
- S302 phosphorylation: RDNRRSPsLERSYKK | function: intracellular localization | note: nuclear localization | PMID 20554852; 21674040
- S355 phosphorylation: LEIVNHRsPSREKKR | function: protein degradation; molecular association, regulation | protein binding: DGCR8 (disrupted) | PMID 25699712; 38200156

Protein type: EC 3.1.26.3; Nucleolus; RNA processing; RNA-binding; Ribonuclease
UniProt: Q9NRR4
